TRIO: pathway-derived functional interactions
Reactome functional interaction network. Organism: Homo sapiens.

- TRIO acts on [activation, catalysis, same complex, shared input] RAC1.
- TRIO acts on [activation, catalysis] RHOA.
- TRIO acts on [activation] ARHGAP5.
- TRIO acts on [catalysis, same complex, shared input] CDC42.
- TRIO acts on [catalysis] RAC2, RAC3, RHOB, RHOC, RHOG.
- TRIO is acted on by [activation, same complex, shared input] DCC, GNAQ, NCK1, NTN1.
- TRIO is acted on by [activation] GNA13, GNGT1, PAK1, WUGSC:H_GS165O14.2.
- TRIO is acted on by [expression control] E2F1.
- TRIO is functionally linked, without direction, to [same complex, shared input] ABLIM1, ABLIM2, ABLIM3, FYN, GNA11, GNA14, GNA15, PTK2, SRC, WASL.